Acetaminophen (part 15 of 20)
Mus musculus, Comparative Toxicogenomics Database, MeSH D000082

- [Clofibrate co-treated with Acetaminophen] affects the expression of PRODH2 mRNA (PMID 17585979)
- [Clofibrate co-treated with Acetaminophen] affects the expression of PRRC1 mRNA (PMID 17585979)
- [Clofibrate co-treated with Acetaminophen] affects the expression of PSAP mRNA (PMID 17585979)
- [Clofibrate co-treated with Acetaminophen] affects the expression of PSEN2 mRNA (PMID 17585979)
- [Clofibrate co-treated with Acetaminophen] affects the expression of PSG19 mRNA (PMID 17585979)
- [Clofibrate co-treated with Acetaminophen] affects the expression of PSMA3 mRNA (PMID 17585979)
- [Clofibrate co-treated with Acetaminophen] affects the expression of PSMA4 mRNA (PMID 17585979)
- [Clofibrate co-treated with Acetaminophen] affects the expression of PSMB4 mRNA (PMID 17585979)
- [Clofibrate co-treated with Acetaminophen] affects the expression of PSMB5 mRNA (PMID 17585979)
- [Clofibrate co-treated with Acetaminophen] affects the expression of PSMB7 mRNA (PMID 17585979)
- [Clofibrate co-treated with Acetaminophen] affects the expression of PSMC3 mRNA (PMID 17585979)
- [Clofibrate co-treated with Acetaminophen] affects the expression of PSMD4 mRNA (PMID 17585979)
- PTGES protein affects the metabolism of Acetaminophen (PMID 31444509)
- [PTGES protein affects the metabolism of Acetaminophen] which affects the abundance of acetaminophen cysteine (PMID 31444509)
- PTGES protein affects the reaction [Acetaminophen results in increased abundance of acetaminophen cysteine] (PMID 31444509)
- PTGES2 protein affects the reaction [Acetaminophen results in increased expression of TNF protein] (PMID 31444509)
- PTGES2 protein promotes the reaction [Acetaminophen results in increased expression of TNF mRNA] (PMID 31444509)
- PTGES2 protein results in increased susceptibility to Acetaminophen (PMID 31444509)
- PTGS1 protein affects the susceptibility to Acetaminophen (PMID 16674937)
- PTGS1 protein alternative form affects the susceptibility to Acetaminophen (PMID 16674937)
- Acetaminophen inhibits the reaction [Diclofenac results in increased expression of PTGS2 protein] (PMID 15626590)
- [Acetaminophen results in increased expression of PTGS2 mRNA] which results in increased chemical synthesis of Dinoprostone (PMID 11743745)
- [Acetaminophen results in increased expression of PTGS2 mRNA] which results in increased chemical synthesis of Prostaglandin D2 (PMID 11743745)
- carfilzomib inhibits the reaction [Acetaminophen results in increased expression of PTGS2 mRNA] (PMID 27900802)
- [Celecoxib results in decreased activity of PTGS2 protein] which results in increased susceptibility to Acetaminophen (PMID 11743745)
- naringin inhibits the reaction [Acetaminophen results in increased expression of PTGS2 protein] (PMID 35166444, 35179299)
- PTGS2 gene mutant form promotes the reaction [Acetaminophen results in increased expression of TNF protein] (PMID 21277885)
- PTGS2 protein results in decreased susceptibility to Acetaminophen (PMID 11743745, 21277885)
- [Clofibrate co-treated with Acetaminophen] affects the expression of PTOV1 mRNA (PMID 17585979)
- allyl methyl disulfide inhibits the reaction [Acetaminophen results in increased expression of PTPRC protein] (PMID 26969520)
- [Clofibrate co-treated with Acetaminophen] affects the expression of PTPRC mRNA (PMID 17585979)
- [Clofibrate co-treated with Acetaminophen] affects the expression of PTPRD mRNA (PMID 17585979)
- [Clofibrate co-treated with Acetaminophen] affects the expression of PTPRJ mRNA (PMID 17585979)
- [(4-(((2-(3-fluoro-4-(trifluoromethyl)phenyl)-4-methyl-1,3-thiazol-5-yl)methyl)sulfanyl)-2-methylphenoxy)acetic acid co-treated with Acetylcysteine] inhibits the reaction [Acetaminophen results in increased expression of PYCARD protein] (PMID 39617257)
- (4-(((2-(3-fluoro-4-(trifluoromethyl)phenyl)-4-methyl-1,3-thiazol-5-yl)methyl)sulfanyl)-2-methylphenoxy)acetic acid inhibits the reaction [Acetaminophen results in increased expression of PYCARD protein] (PMID 39617257)
- Acetylcysteine inhibits the reaction [Acetaminophen results in increased expression of PYCARD protein] (PMID 39617257)
- [Clofibrate co-treated with Acetaminophen] affects the expression of RAB11A mRNA (PMID 17585979)
- [Clofibrate co-treated with Acetaminophen] affects the expression of RAB23 mRNA (PMID 17585979)
- [Clofibrate co-treated with Acetaminophen] affects the expression of RAB24 mRNA (PMID 17585979)
- [Clofibrate co-treated with Acetaminophen] affects the expression of RAB31 mRNA (PMID 17585979)
- [Clofibrate co-treated with Acetaminophen] affects the expression of RAB3D mRNA (PMID 17585979)
- [Clofibrate co-treated with Acetaminophen] affects the expression of RAB4A mRNA (PMID 17585979)
- [Clofibrate co-treated with Acetaminophen] affects the expression of RAB7-PS1 mRNA (PMID 17585979)
- [Clofibrate co-treated with Acetaminophen] affects the expression of RABAC1 mRNA (PMID 17585979)
- [Clofibrate co-treated with Acetaminophen] affects the expression of RAD51B mRNA (PMID 17585979)
- [Clofibrate co-treated with Acetaminophen] affects the expression of RAET1E mRNA (PMID 17585979)
- caffeic acid inhibits the reaction [Acetaminophen results in increased phosphorylation of RAF1 protein] (PMID 27720869)
- [Clofibrate co-treated with Acetaminophen] affects the expression of RASA4 mRNA (PMID 17585979)
- [Clofibrate co-treated with Acetaminophen] affects the expression of RASGRF2 mRNA (PMID 17585979)
- [Clofibrate co-treated with Acetaminophen] affects the expression of RASL2-9 mRNA (PMID 17585979)
- Canertinib inhibits the reaction [Acetaminophen results in increased phosphorylation of RB1 protein] (PMID 28123000)
- YAP1 gene mutant form promotes the reaction [Acetaminophen results in increased phosphorylation of RB1 protein] (PMID 34546377)
- [Clofibrate co-treated with Acetaminophen] affects the expression of RBM8A mRNA (PMID 17585979)
- [Clofibrate co-treated with Acetaminophen] affects the expression of RBP1 mRNA (PMID 17585979)
- [Clofibrate co-treated with Acetaminophen] affects the expression of RCL1 mRNA (PMID 17585979)
- [Clofibrate co-treated with Acetaminophen] affects the expression of RDH16 mRNA (PMID 17585979)
- [Clofibrate co-treated with Acetaminophen] affects the expression of RDH5 mRNA (PMID 17585979)
- [Clofibrate co-treated with Acetaminophen] affects the expression of RECQL5 mRNA (PMID 17585979)
- [Clofibrate co-treated with Acetaminophen] affects the expression of REEP6 mRNA (PMID 17585979)
- [Clofibrate co-treated with Acetaminophen] affects the expression of REG2 mRNA (PMID 17585979)
- (4-(((2-(3-fluoro-4-(trifluoromethyl)phenyl)-4-methyl-1,3-thiazol-5-yl)methyl)sulfanyl)-2-methylphenoxy)acetic acid inhibits the reaction [Acetaminophen results in increased phosphorylation of RELA protein] (PMID 39617257)
- Acetaminophen results in increased expression of and results in increased phosphorylation of and affects the localization of RELA protein (PMID 26079055)
- Acetylcysteine inhibits the reaction [Acetaminophen results in increased phosphorylation of RELA protein] (PMID 39617257)
- amlexanox inhibits the reaction [Acetaminophen results in increased phosphorylation of RELA protein] (PMID 31697998)
- Chlorogenic Acid inhibits the reaction [Acetaminophen results in increased expression of and results in increased phosphorylation of and affects the localization of RELA protein] (PMID 26079055)
- lophirone B inhibits the reaction [Acetaminophen results in increased expression of RELA protein] (PMID 29697884)
- lophirone C inhibits the reaction [Acetaminophen results in increased expression of RELA protein] (PMID 29697884)
- O(2)-vinyl-1-(pyrrolidin-1-yl)diazen-1-ium-1,2-diolate inhibits the reaction [Acetaminophen results in increased expression of RELA mRNA] (PMID 12540782)
- Plant Preparations inhibits the reaction [Acetaminophen results in decreased activity of RELA protein] (PMID 18835260)
- saikosaponin D inhibits the reaction [Acetaminophen results in increased phosphorylation of RELA protein] (PMID 25265579)
- [Clofibrate co-treated with Acetaminophen] affects the expression of RELB mRNA (PMID 17585979)
- [Clofibrate co-treated with Acetaminophen] affects the expression of REN1 mRNA (PMID 17585979)
- [Clofibrate co-treated with Acetaminophen] affects the expression of RETSAT mRNA (PMID 17585979)
- [Clofibrate co-treated with Acetaminophen] affects the expression of RGN mRNA (PMID 17585979)
- dioscin inhibits the reaction [Acetaminophen results in decreased expression of RGN protein] (PMID 22939915)
- YAP1 gene mutant form promotes the reaction [Acetaminophen results in increased expression of RGN mRNA] (PMID 34546377)
- [Clofibrate co-treated with Acetaminophen] affects the expression of RGS16 mRNA (PMID 17585979)
- [Clofibrate co-treated with Acetaminophen] affects the expression of RHOA mRNA (PMID 17585979)
- fasudil inhibits the reaction [Acetaminophen results in increased expression of RHOA protein] (PMID 34078832)
- [Clofibrate co-treated with Acetaminophen] affects the expression of RHOB mRNA (PMID 17585979)
- [Clofibrate co-treated with Acetaminophen] affects the expression of RHOD mRNA (PMID 17585979)
- [Clofibrate co-treated with Acetaminophen] affects the expression of RHOU mRNA (PMID 17585979)
- [Acetaminophen co-treated with Carbon Tetrachloride] results in increased expression of RIPK1 protein (PMID 29873576)
- Acetaminophen inhibits the reaction [Acetaminophen results in increased expression of RIPK1 protein] (PMID 24440347)
- RIPK1 protein affects the susceptibility to Acetaminophen (PMID 33460648)
- [RIPK1 protein affects the susceptibility to Acetaminophen] which affects the expression of TNFAIP3 protein (PMID 33460648)
- 3-(4-hydroxyphenyl)-4,5-dihydro-5-isoxazoleacetic acid methyl ester inhibits the reaction [Acetaminophen results in increased expression of RIPK3 protein] (PMID 33370591)
- [Acetaminophen co-treated with Carbon Tetrachloride] results in increased expression of RIPK3 protein (PMID 29873576)
- Acetaminophen inhibits the reaction [Acetaminophen results in increased expression of RIPK3 protein] (PMID 24440347)
- necrostatin-1 inhibits the reaction [Acetaminophen results in increased expression of RIPK3 protein] (PMID 24440347)
- [Clofibrate co-treated with Acetaminophen] affects the expression of RMDN3 mRNA (PMID 17585979)
- [Clofibrate co-treated with Acetaminophen] affects the expression of RNASE1 mRNA (PMID 17585979)
- [Clofibrate co-treated with Acetaminophen] affects the expression of RNASEH2B mRNA (PMID 17585979)
- [Clofibrate co-treated with Acetaminophen] affects the expression of RNASET2A mRNA (PMID 17585979)
- [Clofibrate co-treated with Acetaminophen] affects the expression of RNF11 mRNA (PMID 17585979)
- [Clofibrate co-treated with Acetaminophen] affects the expression of RNF19A mRNA (PMID 17585979)
- [Clofibrate co-treated with Acetaminophen] affects the expression of RNPEP mRNA (PMID 17585979)
- [Clofibrate co-treated with Acetaminophen] affects the expression of RNPEPL1 mRNA (PMID 17585979)
- fasudil inhibits the reaction [Acetaminophen results in increased expression of ROCK1 protein] (PMID 34078832)
- fasudil inhibits the reaction [Acetaminophen results in increased expression of ROCK2 protein] (PMID 34078832)
- [Clofibrate co-treated with Acetaminophen] affects the expression of ROGDI mRNA (PMID 17585979)
- [Clofibrate co-treated with Acetaminophen] affects the expression of RORA mRNA (PMID 17585979)
- [Clofibrate co-treated with Acetaminophen] affects the expression of RPL15 mRNA (PMID 17585979)
- [Clofibrate co-treated with Acetaminophen] affects the expression of RPL27A mRNA (PMID 17585979)
- [Clofibrate co-treated with Acetaminophen] affects the expression of RPL36 mRNA (PMID 17585979)
- [Clofibrate co-treated with Acetaminophen] affects the expression of RPL37A mRNA (PMID 17585979)
- [Clofibrate co-treated with Acetaminophen] affects the expression of RPL8 mRNA (PMID 17585979)
- [Clofibrate co-treated with Acetaminophen] affects the expression of RPS16 mRNA (PMID 17585979)
- [Clofibrate co-treated with Acetaminophen] affects the expression of RPS23 mRNA (PMID 17585979)
- [Clofibrate co-treated with Acetaminophen] affects the expression of RPS6KC1 mRNA (PMID 17585979)
- [Clofibrate co-treated with Acetaminophen] affects the expression of RRAS mRNA (PMID 17585979)
- [Clofibrate co-treated with Acetaminophen] affects the expression of RRM2B mRNA (PMID 17585979)
- [Clofibrate co-treated with Acetaminophen] affects the expression of RSL1D1 mRNA (PMID 17585979)
- [Clofibrate co-treated with Acetaminophen] affects the expression of RTL8B mRNA (PMID 17585979)
- [Clofibrate co-treated with Acetaminophen] affects the expression of RTN4 mRNA (PMID 17585979)
- RXRA protein results in increased susceptibility to Acetaminophen (PMID 14978233)
- [Clofibrate co-treated with Acetaminophen] affects the expression of S100A10 mRNA (PMID 17585979)
- [Clofibrate co-treated with Acetaminophen] affects the expression of S100A13 mRNA (PMID 17585979)
- [Clofibrate co-treated with Acetaminophen] affects the expression of S100A3 mRNA (PMID 17585979)
- S100A9 protein inhibits the reaction [Acetaminophen results in increased expression of TNF mRNA] (PMID 12051698)
- S100A9 protein results in increased susceptibility to Acetaminophen (PMID 12051698)
- YAP1 gene mutant form promotes the reaction [Acetaminophen results in increased expression of SAA1 mRNA] (PMID 34546377)
- YAP1 gene mutant form promotes the reaction [Acetaminophen results in increased secretion of SAA1 protein] (PMID 34546377)
- YAP1 gene mutant form promotes the reaction [Acetaminophen results in increased expression of SAA2 mRNA] (PMID 34546377)
- YAP1 gene mutant form promotes the reaction [Acetaminophen results in increased secretion of SAA2 protein] (PMID 34546377)
- [Clofibrate co-treated with Acetaminophen] affects the expression of SAA4 mRNA (PMID 17585979)
- [Clofibrate co-treated with Acetaminophen] affects the expression of SAMM50 mRNA (PMID 17585979)
- [Clofibrate co-treated with Acetaminophen] affects the expression of SAT1 mRNA (PMID 17585979)
- [Clofibrate co-treated with Acetaminophen] affects the expression of SBP mRNA (PMID 17585979)
- [Clofibrate co-treated with Acetaminophen] affects the expression of SCARB2 mRNA (PMID 17585979)
- [Clofibrate co-treated with Acetaminophen] affects the expression of SCD1 mRNA (PMID 17585979)
- magnolin inhibits the reaction [Acetaminophen results in decreased expression of SCD1 mRNA] (PMID 39952301)
- [Clofibrate co-treated with Acetaminophen] affects the expression of SCG2 mRNA (PMID 17585979)
- [Clofibrate co-treated with Acetaminophen] affects the expression of SDC4 mRNA (PMID 17585979)
- [Clofibrate co-treated with Acetaminophen] affects the expression of SDSL mRNA (PMID 17585979)
- [Clofibrate co-treated with Acetaminophen] affects the expression of SEC13 mRNA (PMID 17585979)
- [Clofibrate co-treated with Acetaminophen] affects the expression of SEC14L2 mRNA (PMID 17585979)
- [Clofibrate co-treated with Acetaminophen] affects the expression of SEC61A1 mRNA (PMID 17585979)
- [Clofibrate co-treated with Acetaminophen] affects the expression of SEC61B mRNA (PMID 17585979)
- TNFRSF1A protein promotes the reaction [Acetaminophen results in increased expression of SELE mRNA] (PMID 14557383)
- [Clofibrate co-treated with Acetaminophen] affects the expression of SELENOP mRNA (PMID 17585979)
- [Clofibrate co-treated with Acetaminophen] affects the expression of SELPLG mRNA (PMID 17585979)
- [Clofibrate co-treated with Acetaminophen] affects the expression of SEMA3F mRNA (PMID 17585979)
- [Clofibrate co-treated with Acetaminophen] affects the expression of SERPINA10 mRNA (PMID 17585979)
- [Clofibrate co-treated with Acetaminophen] affects the expression of SERPINA3C mRNA (PMID 17585979)
- [Clofibrate co-treated with Acetaminophen] affects the expression of SERPINA3G mRNA (PMID 17585979)
- [Clofibrate co-treated with Acetaminophen] affects the expression of SERPINA3K mRNA (PMID 17585979)
- [Clofibrate co-treated with Acetaminophen] affects the expression of SERPINA3M mRNA (PMID 17585979)
- [Clofibrate co-treated with Acetaminophen] affects the expression of SERPINA3N mRNA (PMID 17585979)
- [Clofibrate co-treated with Acetaminophen] affects the expression of SERPINA6 mRNA (PMID 17585979)
- [Clofibrate co-treated with Acetaminophen] affects the expression of SERPIND1 mRNA (PMID 17585979)
- caffeic acid inhibits the reaction [Acetaminophen results in increased expression of SERPINE1 protein] (PMID 27720869)
- cobra venom factor inhibits the reaction [Acetaminophen results in increased expression of SERPINE1 protein] (PMID 22319198)
- pirfenidone inhibits the reaction [Acetaminophen results in increased expression of SERPINE1 mRNA] (PMID 34890640)
- SERPINE1 gene mutant form results in increased susceptibility to Acetaminophen (PMID 22507835)
- SERPINE1 protein results in decreased susceptibility to Acetaminophen (PMID 18469330)
- [Clofibrate co-treated with Acetaminophen] affects the expression of SERPINF1 mRNA (PMID 17585979)
- [Clofibrate co-treated with Acetaminophen] affects the expression of SERPING1 mRNA (PMID 17585979)
- SESN2 protein inhibits the reaction [Acetaminophen results in increased expression of TNF mRNA] (PMID 28209544)
- SESN2 protein inhibits the reaction [Acetaminophen results in increased secretion of TNF protein] (PMID 28209544)
- [Clofibrate co-treated with Acetaminophen] affects the expression of SFTPB mRNA (PMID 17585979)
- [Clofibrate co-treated with Acetaminophen] affects the expression of SFXN1 mRNA (PMID 17585979)
- [Clofibrate co-treated with Acetaminophen] affects the expression of SGK1 mRNA (PMID 17585979)
- [Clofibrate co-treated with Acetaminophen] affects the expression of SGO1 mRNA (PMID 17585979)
- [Clofibrate co-treated with Acetaminophen] affects the expression of SH3BP5 mRNA (PMID 17585979)
- [Clofibrate co-treated with Acetaminophen] affects the expression of SH3GL3 mRNA (PMID 17585979)
- [Clofibrate co-treated with Acetaminophen] affects the expression of SH3PXD2A mRNA (PMID 17585979)
- [Clofibrate co-treated with Acetaminophen] affects the expression of SHISA5 mRNA (PMID 17585979)
- SHP gene mutant form results in decreased susceptibility to Acetaminophen (PMID 37792503)
- [Clofibrate co-treated with Acetaminophen] affects the expression of SIGMAR1 mRNA (PMID 17585979)
- Acetaminophen inhibits the reaction [Resveratrol results in increased expression of SIRT1 protein] (PMID 25956474)
- [Clofibrate co-treated with Acetaminophen] affects the expression of SIRT1 mRNA (PMID 17585979)
- SIRT1 affects the reaction [Acetaminophen results in increased expression of SOD2 mRNA] (PMID 31077331)
- SIRT1 affects the susceptibility to Acetaminophen (PMID 31077331)
- [Clofibrate co-treated with Acetaminophen] affects the expression of SKP1 mRNA (PMID 17585979)
- [Clofibrate co-treated with Acetaminophen] affects the expression of SLA mRNA (PMID 17585979)
- [Acetaminophen co-treated with Sodium Chloride] results in decreased expression of SLC10A1 mRNA (PMID 17934960)
- [Clofibrate co-treated with Acetaminophen] affects the expression of SLC10A1 mRNA (PMID 17585979)
- SLC10A1 protein promotes the reaction [Acetaminophen results in decreased expression of SLCO1A1 mRNA] (PMID 39947258)
- SLC10A1 protein promotes the reaction [Acetaminophen results in decreased expression of SLCO1A4 mRNA] (PMID 39947258)
- SLC10A1 protein promotes the reaction [Acetaminophen results in decreased expression of SLCO1B2 mRNA] (PMID 39947258)
- SLC10A1 protein promotes the reaction [Acetaminophen results in decreased expression of UGT1A1 mRNA] (PMID 39947258)
- SLC10A1 protein promotes the reaction [Acetaminophen results in decreased expression of UGT1A9 mRNA] (PMID 39947258)
- SLC10A1 protein promotes the reaction [Acetaminophen results in increased expression of TGFB1 mRNA] (PMID 39947258)
- SLC10A1 protein promotes the reaction [Acetaminophen results in increased expression of TNF mRNA] (PMID 39947258)
- [Clofibrate co-treated with Acetaminophen] affects the expression of SLC11A1 mRNA (PMID 17585979)
- Acetaminophen affects the reaction [SLC13A1 protein affects the abundance of Sulfates] (PMID 16729303)
- SLC13A1 gene mutant form results in increased susceptibility to Acetaminophen (PMID 16729303)
- SLC13A1 protein affects the reaction [Acetaminophen affects the expression of SLC26A1 mRNA] (PMID 16729303)
- 3-(4-chlorophenyl)-3-(2-(dimethylamino)ethyl)isochroman-1-one inhibits the reaction [SB 657510 inhibits the reaction [Acetaminophen results in increased expression of SLC14A2 mRNA]] (PMID 26176337)
- SB 657510 inhibits the reaction [Acetaminophen results in increased expression of SLC14A2 mRNA] (PMID 26176337)
- [Clofibrate co-treated with Acetaminophen] affects the expression of SLC17A1 mRNA (PMID 17585979)
- SLC22A12 protein affects the susceptibility to Acetaminophen (PMID 39889813)
- [Clofibrate co-treated with Acetaminophen] affects the expression of SLC22A30 mRNA (PMID 17585979)
- [Clofibrate co-treated with Acetaminophen] affects the expression of SLC25A10 mRNA (PMID 17585979)
- [Clofibrate co-treated with Acetaminophen] affects the expression of SLC25A20 mRNA (PMID 17585979)
- [Clofibrate co-treated with Acetaminophen] affects the expression of SLC25A25 mRNA (PMID 17585979)
- SLC26A1 results in decreased susceptibility to Acetaminophen (PMID 20160351)
- [Clofibrate co-treated with Acetaminophen] affects the expression of SLC27A1 mRNA (PMID 17585979)
- [Clofibrate co-treated with Acetaminophen] affects the expression of SLC27A2 mRNA (PMID 17585979)
- [Clofibrate co-treated with Acetaminophen] affects the expression of SLC27A4 mRNA (PMID 17585979)
- [Clofibrate co-treated with Acetaminophen] affects the expression of SLC35D1 mRNA (PMID 17585979)
- [Clofibrate co-treated with Acetaminophen] affects the expression of SLC38A2 mRNA (PMID 17585979)
- TNFRSF1A protein affects the reaction [Acetaminophen results in increased expression of SLC3A2 mRNA] (PMID 22461450)
- [Clofibrate co-treated with Acetaminophen] affects the expression of SLC44A1 mRNA (PMID 17585979)
- [Clofibrate co-treated with Acetaminophen] affects the expression of SLC4A1AP mRNA (PMID 17585979)
- [Clofibrate co-treated with Acetaminophen] affects the expression of SLC4A3 mRNA (PMID 17585979)
- [Clofibrate co-treated with Acetaminophen] affects the expression of SLC7A2 mRNA (PMID 17585979)
- [Acetaminophen co-treated with Propylene Glycol] results in decreased expression of SLCO1A1 mRNA (PMID 17934960)
- [Acetaminophen co-treated with Sodium Chloride] results in decreased expression of SLCO1A1 mRNA (PMID 17934960)
- [Acetaminophen co-treated with Sodium Chloride] results in decreased expression of SLCO1B2 mRNA (PMID 17934960)
- Acetaminophen results in decreased phosphorylation of [SMAD1 protein binds to SMAD5 protein binds to SMAD9 protein] (PMID 22610607)
- [Clofibrate co-treated with Acetaminophen] affects the expression of SMAD1 mRNA (PMID 17585979)
- 4-(4-(3-(pyridin-2-yl)-1H-pyrazol-4-yl)pyridin-2-yl)-N-(tetrahydro-2H-pyran-4-yl)benzamide inhibits the reaction [Acetaminophen results in increased phosphorylation of SMAD3 protein] (PMID 31132129)
- [Clofibrate co-treated with Acetaminophen] affects the expression of SMAD6 mRNA (PMID 17585979)
- [Clofibrate co-treated with Acetaminophen] affects the expression of SMO mRNA (PMID 17585979)
- [Clofibrate co-treated with Acetaminophen] affects the expression of SMR2 mRNA (PMID 17585979)
- [Clofibrate co-treated with Acetaminophen] affects the expression of SNX2 mRNA (PMID 17585979)
- [Acetaminophen co-treated with Ozone] results in increased expression of SOCS3 mRNA (PMID 20123758)
- saikosaponin D inhibits the reaction [Acetaminophen results in increased expression of SOCS3 mRNA] (PMID 25265579)
- (4-(((2-(3-fluoro-4-(trifluoromethyl)phenyl)-4-methyl-1,3-thiazol-5-yl)methyl)sulfanyl)-2-methylphenoxy)acetic acid inhibits the reaction [Acetaminophen results in increased expression of SOD1 protein] (PMID 39617257)
- Acetaminophen results in decreased expression of and results in decreased secretion of SOD1 protein (PMID 28412881)
- S-Adenosylmethionine inhibits the reaction [Acetaminophen results in decreased activity of SOD1 protein] (PMID 22683606)
- SOD1 affects the reaction [Acetaminophen results in decreased activity of UGT1A6 protein] (PMID 16831125)
- SOD1 protein results in decreased susceptibility to Acetaminophen (PMID 24661219)
- SOD1 results in increased susceptibility to Acetaminophen (PMID 16831125)
- coenzyme Q10 promotes the reaction [Acetaminophen results in increased expression of SOD2 mRNA] (PMID 33271250)
- naringin inhibits the reaction [Acetaminophen results in decreased expression of SOD2 protein] (PMID 35166444, 35179299)
- Rotenone inhibits the reaction [Acetaminophen results in decreased expression of SOD2 mRNA] (PMID 30099449)
- Rotenone inhibits the reaction [Acetaminophen results in decreased expression of SOD2 protein] (PMID 30099449)
- S-Adenosylmethionine inhibits the reaction [Acetaminophen results in decreased activity of SOD2 protein] (PMID 22683606)
- SOD2 protein affects the susceptibility to Acetaminophen (PMID 19332662)
- SOD2 protein results in decreased susceptibility to Acetaminophen (PMID 21241727)
- Rotenone inhibits the reaction [Acetaminophen results in decreased expression of SOD3 mRNA] (PMID 30099449)
- Clofibrate inhibits the reaction [Acetaminophen results in increased activity of SORD protein] (PMID 8742320)
- [Clofibrate co-treated with Acetaminophen] affects the expression of SP100 mRNA (PMID 17585979)
- [Clofibrate co-treated with Acetaminophen] affects the expression of SPATA6 mRNA (PMID 17585979)
- [Clofibrate co-treated with Acetaminophen] affects the expression of SPIB mRNA (PMID 17585979)
- [Clofibrate co-treated with Acetaminophen] affects the expression of SPIN1 mRNA (PMID 17585979)
- SPP1 gene mutant form results in decreased susceptibility to Acetaminophen (PMID 16485898)
- [Clofibrate co-treated with Acetaminophen] affects the expression of SPRR2D mRNA (PMID 17585979)
- [Clofibrate co-treated with Acetaminophen] affects the expression of SPSB1 mRNA (PMID 17585979)
- [Clofibrate co-treated with Acetaminophen] affects the expression of SQLE mRNA (PMID 17585979)
- [Clofibrate co-treated with Acetaminophen] affects the expression of SQOR mRNA (PMID 17585979)
- Acetaminophen results in increased expression of and results in increased phosphorylation of SQSTM1 protein (PMID 29331651)
- Chloroquine inhibits the reaction [Acetaminophen results in decreased expression of SQSTM1 protein] (PMID 33271250)
- Chloroquine inhibits the reaction [coenzyme Q10 promotes the reaction [Acetaminophen results in decreased expression of SQSTM1 protein]] (PMID 33271250)
- [Clofibrate co-treated with Acetaminophen] affects the expression of SQSTM1 mRNA (PMID 17585979)
- coenzyme Q10 promotes the reaction [Acetaminophen results in decreased expression of SQSTM1 protein] (PMID 33271250)
- nuciferine promotes the reaction [Acetaminophen results in increased expression of SQSTM1 protein] (PMID 37107324)
- O(2)-vinyl-1-(pyrrolidin-1-yl)diazen-1-ium-1,2-diolate inhibits the reaction [Acetaminophen results in increased expression of SQSTM1 mRNA] (PMID 12540782)
- [Clofibrate co-treated with Acetaminophen] affects the expression of SREBF1 mRNA (PMID 17585979)
- [Clofibrate co-treated with Acetaminophen] affects the expression of SRR mRNA (PMID 17585979)
- [Clofibrate co-treated with Acetaminophen] affects the expression of SRSF7 mRNA (PMID 17585979)
- [Clofibrate co-treated with Acetaminophen] affects the expression of SSBP4 mRNA (PMID 17585979)
- [Clofibrate co-treated with Acetaminophen] affects the expression of SSR3 mRNA (PMID 17585979)
- [Clofibrate co-treated with Acetaminophen] affects the expression of ST6GALNAC1 mRNA (PMID 17585979)
- Plant Preparations inhibits the reaction [Acetaminophen results in increased expression of STAT1 protein] (PMID 18835260)
- saikosaponin D inhibits the reaction [Acetaminophen results in increased phosphorylation of STAT3 protein] (PMID 25265579)
- [Clofibrate co-treated with Acetaminophen] affects the expression of STK16 mRNA (PMID 17585979)
- [Clofibrate co-treated with Acetaminophen] affects the expression of STRADA mRNA (PMID 17585979)
- [Clofibrate co-treated with Acetaminophen] affects the expression of STRBP mRNA (PMID 17585979)
- [Clofibrate co-treated with Acetaminophen] affects the expression of SUCLG1 mRNA (PMID 17585979)
- [Clofibrate co-treated with Acetaminophen] affects the expression of SULT1A1 mRNA (PMID 17585979)
- hyperoside inhibits the reaction [Acetaminophen results in decreased expression of SULT1A1 mRNA] (PMID 26772156)
- hyperoside inhibits the reaction [Acetaminophen results in decreased expression of SULT2A1 mRNA] (PMID 26772156)
- dioscin inhibits the reaction [Acetaminophen results in decreased expression of SUOX protein] (PMID 22939915)
- [Clofibrate co-treated with Acetaminophen] affects the expression of SUPT5H mRNA (PMID 17585979)
- [Clofibrate co-treated with Acetaminophen] affects the expression of SYN1 mRNA (PMID 17585979)
- [Acetaminophen co-treated with (3R)-((2,3-dihydro-5-methyl-3-((4-morpholinyl)methyl)pyrrolo-(1,2,3-de)-1,4-benzoxazin-6-yl)(1-naphthalenyl))methanone] results in decreased expression of SYP mRNA (PMID 30165669)
- [Clofibrate co-treated with Acetaminophen] affects the expression of SYT6 mRNA (PMID 17585979)
- [Clofibrate co-treated with Acetaminophen] affects the expression of TALDO1 mRNA (PMID 17585979)
- [Clofibrate co-treated with Acetaminophen] affects the expression of TAT mRNA (PMID 17585979)
- [Clofibrate co-treated with Acetaminophen] affects the expression of TBC1D1 mRNA (PMID 17585979)
- [Clofibrate co-treated with Acetaminophen] affects the expression of TBCE mRNA (PMID 17585979)
